Organism: Arabidopsis thaliana
Source: PlantGSEA

Genes (292):
AAE1, ABIL3, ACLA-2, ACP1, ADCL, AGP26, AGP31, AGP9, AK-HSDH I, AKN2, APL3, APL4, APR1, APS3, ARR6, ASN2, ASP4, AT1G01670, AT1G02300, AT1G03495, AT1G07380, AT1G11210, AT1G12080, AT1G13470, AT1G19690,
AT1G20490, AT1G21440, AT1G23120, AT1G23850, AT1G26920, AT1G27030, AT1G27210, AT1G28570, AT1G29980, AT1G31335, AT1G31690, AT1G31710, AT1G36940, AT1G48100, AT1G48280, AT1G48750, AT1G50280, AT1G50290, AT1G52000, AT1G52190, AT1G54120, AT1G55200, AT1G55360, AT1G57590, AT1G58025,
AT1G61370, AT1G62290, AT1G62480, AT1G63540, AT1G64460, AT1G65900, AT1G66430, AT1G66690, AT1G68220, AT1G69420, AT1G70430, AT1G72790, AT1G72810, AT1G74290, AT1G75300, AT1G76720, AT1G76820, AT1G77960, AT1G78060, AT1G78450, AT1G78790, AT1G78820, AT1G80130, AT2G07707, AT2G14520,
AT2G14900, AT2G15960, AT2G16750, AT2G22900, AT2G26690, AT2G27130, AT2G39920, AT2G40435, AT2G41820, AT2G46640, AT3G06035, AT3G06590, AT3G13980, AT3G15650, AT3G17850, AT3G19370, AT3G19850, AT3G23090, AT3G23470, AT3G26960, AT3G45160, AT3G46490, AT3G46770, AT3G47590, AT3G48410,
AT3G48550, AT3G54400, AT3G55310, AT4G01410, AT4G04630, AT4G04750, AT4G11290, AT4G14090, AT4G15620, AT4G15630, AT4G21650, AT4G22490, AT4G22870, AT4G30650, AT4G33490, AT4G34770, AT4G38340, AT5G01300, AT5G02760, AT5G03230, AT5G07030, AT5G11930, AT5G12110, AT5G14920, AT5G15360,
AT5G15420, AT5G15780, AT5G16380, AT5G16990, AT5G18130, AT5G19090, AT5G19210, AT5G20700, AT5G22460, AT5G24240, AT5G26280, AT5G27220, AT5G28300, AT5G32460, AT5G35480, AT5G42860, AT5G43460, AT5G44530, AT5G50335, AT5G58390, AT5G64640, AT5MAT, ATSDI1, BAT5, BCAT3,
BCAT4, BEE1, BGAL10, BGLU18, BGLU6, bHLH071, BST1, CB5-C, CGR3, CHIL, CID9, CIPK25, COR413IM1, COR47, CORI3, CSLG1, CYCB1;5, CYP708A3, CYP710A2, CYP71B13, CYP79F1, CYP83A1, CYP96A12, DFR, DHAR1,
DR4, EBP, ENODL19, ERD14, ERD3, ESM1, ESP, F3H, FDH, FLS1, FMO GS-OX1, FMO GS-OX3, FP6, FRUCT5, FUT13, G6PD4, GA2, GASA6, GATL3, GBF6, GH9B8, GH9C2, GolS2, GolS3, GPT2,
GSTF11, GSTF12, GSTU20, HAI2, HMT3, HSFA3, HSP70, Hsp70b, IGMT2, IGMT3, IMD3, IMS2, IPMI1, IPMI2, IQD11, ISA3, JAL23, JMT, JR1, KCS19, KTI1, LACS9, LSH10, LSH3, LSU1,
LTI78, LTP3, LUP1, MBP1, MEE60, MES10, MGDC, MLP28, MSRB5, MT1C, MYB47, MYB76, NAC016, NAC3, NAC6, NAS1, NF-YA2, NUDT24, OEP16-1, OZF1, PAI3, PAP1, PGDH, PLAT2, PME3,
PMEPCRA, PMSR2, PP2-A9, PPa5, PRA1.F1, PSAE-1, PTR5, PUP11, PYD4, RD20, RFNR2, RLP3, SAH7, SCPL11, scpl35, scpl50, SEN1, SEX4, SGS3, SHN3, SOT17, SPL2, SPS2F, STN7, SULTR3;5,
SULTR4;2, TBL38, THFS, TMT1, TRFL3, TRM24, TSA1, TT4, TUB1, UF3GT, UGT71D1, UMAMIT44, UNE15, VSP1, XTH31, XYP1, ZIP4

Gene set: PESARESI_STN7-1PSAD1-1MUTANT/WS-2_DN
Down-regulated in the stn7-1 psae1-3 mutant compared to WS-2. (Table S7 PubmedID:19706797)
Collection: Literature
